RHEA:12789: aldose reductase

Enzyme classification: EC 1.1.1.21, aldose reductase
Equation: an alditol + NADP(+) = an aldose + NADPH + H(+)
Left side:
- an alditol: POLYMER:9555; formula C2H6O2(CH2O)n, charge (0)(0)n; polymer of CHEBI:17522
- NADP(+) [NADP(3−)]: CHEBI:58349; formula C21H25N7O17P3, charge -3; SMILES NC(=O)c1ccc[n+]([C@@H]2O[C@H](COP(=O)([O-])OP(=O)([O-])OC[C@H]3O[C@@H](n4cnc5c(N)ncnc54)[C@H](OP(=O)([O-])[O-])[C@@H]3O)[C@@H](O)[C@H]2O)c1
Right side:
- an aldose: POLYMER:9554; formula C2H4O2(CH2O)n, charge (0)(0)n; polymer of CHEBI:15693
- NADPH [NADPH(4−)]: CHEBI:57783; formula C21H26N7O17P3, charge -4; SMILES NC(=O)C1=CN([C@@H]2O[C@H](COP(=O)([O-])OP(=O)([O-])OC[C@H]3O[C@@H](n4cnc5c(N)ncnc54)[C@H](OP(=O)([O-])[O-])[C@@H]3O)[C@@H](O)[C@H]2O)C=CC1
- H(+) [hydron]: CHEBI:15378; formula H, charge 1; SMILES [H+]
Status: approved, chemically balanced.
Gene Ontology function: GO:0004032 aldose reductase (NADPH) activity
Cross-references: MetaCyc ALDEHYDE-REDUCTASE-RXN; KEGG R02820
Specific form of: a primary alcohol + NADP(+) = an aldehyde + NADPH + H(+) (RHEA:15937)
General form of 8 reaction(s):
- glycerol + NADP(+) = D-glyceraldehyde + NADPH + H(+) (RHEA:23592)
- L-arabinitol + NADP(+) = L-arabinose + NADPH + H(+) (RHEA:25229)
- xylitol + NADP(+) = D-xylose + NADPH + H(+) (RHEA:27445)
- galactitol + NADP(+) = D-galactose + NADPH + H(+) (RHEA:37967)
- glycerol + NADP(+) = L-glyceraldehyde + NADPH + H(+) (RHEA:38111)
- D-sorbitol + NADP(+) = D-glucose + NADPH + H(+) (RHEA:59924)
- erythritol + NADP(+) = D-erythrose + NADPH + H(+) (RHEA:59928)
- ribitol + NADP(+) = D-ribose + NADPH + H(+) (RHEA:59932)

Enzymes curated in Swiss-Prot (18 proteins, 13 organisms):
- Dictyostelium discoideum (Social amoeba): alrB, Aldose reductase B (Q54NZ7); alrC, Aldose reductase C (Q55FL3); alrA, Aldose reductase A (Q6IMN8; physiological direction right-to-left; experimental; PMID:14551196)
- Homo sapiens (Human): AKR1B1, Aldo-keto reductase family 1 member B1 (P15121; physiological direction right-to-left; experimental; PMID:1936586, PMID:4402695, PMID:8245005)
- Mus musculus (Mouse): Akr1b7, Aldo-keto reductase family 1 member B7 (P21300; by similarity); Akr1b1, Aldo-keto reductase family 1 member B1 (P45376; physiological direction right-to-left; experimental; PMID:7851421); Akr1b8, Aldose reductase-related protein 2 (P45377)
- Rattus norvegicus (Rat): Akr1b1, Aldo-keto reductase family 1 member B1 (P07943; physiological direction right-to-left; by similarity); Akr1b7, Aldo-keto reductase family 1 member B7 (Q5RJP0; experimental; PMID:21048316, PMID:21168333)
- Saccharomyces cerevisiae (strain ATCC 204508 / S288c) (Baker's yeast): GRE3, NADPH-dependent aldose reductase GRE3 (P38715; experimental; PMID:10407268, PMID:7747971)
- Trichoderma reesei (Filamentous fungus) (Hypocrea jecorina): xyl1, NAD(P)H-dependent D-xylose reductase xyl1 (Q876L8; experimental; PMID:17924946)
- Bos taurus (Bovine): AKR1B1, Aldo-keto reductase family 1 member B1 (P16116; physiological direction right-to-left; by similarity)
- Cricetulus griseus (Chinese hamster) (Cricetulus barabensis griseus): AKR1B8, Aldose reductase-related protein 2 (O08782)
- Drosophila melanogaster (Fruit fly): Ar1, Aldo-keto reductase 1B (M9PF61; by similarity)
- Encephalitozoon cuniculi (strain GB-M1) (Microsporidian parasite): ECU01_0970, Aldose reductase (Q8SSK6)
- Hordeum vulgare (Barley): Aldose reductase (P23901)
- Oryctolagus cuniculus (Rabbit): AKR1B1, Aldo-keto reductase family 1 member B1 (P15122; physiological direction right-to-left; by similarity)
- Sus scrofa (Pig): AKR1B1, Aldo-keto reductase family 1 member B1 (P80276; physiological direction right-to-left; by similarity)

Literature: PMID:21168333, PMID:10407268, PMID:7747971, PMID:21048316, PMID:4402695, PMID:4216364, PMID:14401390
